Toxaphene (part 3 of 3)
Gadus morhua, Comparative Toxicogenomics Database, MeSH D014112

- [Aroclors co-treated with Hydrocarbons, Chlorinated co-treated with Hexachlorocyclohexane co-treated with Toxaphene co-treated with Chlordan] results in increased expression of R3HCC1L mRNA (PMID 37528559)
- [Aroclors co-treated with Hydrocarbons, Chlorinated co-treated with Hexachlorocyclohexane co-treated with Toxaphene co-treated with Chlordan] results in decreased expression of RAD9A mRNA (PMID 37528559)
- [Aroclors co-treated with Hydrocarbons, Chlorinated co-treated with Hexachlorocyclohexane co-treated with Toxaphene co-treated with Chlordan] results in increased expression of RANBP1 mRNA (PMID 37528559)
- [Aroclors co-treated with Hydrocarbons, Chlorinated co-treated with Hexachlorocyclohexane co-treated with Toxaphene co-treated with Chlordan] results in decreased expression of RBM18 mRNA (PMID 37528559)
- [Aroclors co-treated with Hydrocarbons, Chlorinated co-treated with Hexachlorocyclohexane co-treated with Toxaphene co-treated with Chlordan] results in decreased expression of RBM25B mRNA (PMID 37528559)
- [Aroclors co-treated with Hydrocarbons, Chlorinated co-treated with Hexachlorocyclohexane co-treated with Toxaphene co-treated with Chlordan] results in increased expression of RBM28 mRNA (PMID 37528559)
- [Aroclors co-treated with Hydrocarbons, Chlorinated co-treated with Hexachlorocyclohexane co-treated with Toxaphene co-treated with Chlordan] results in decreased expression of RBM5 mRNA (PMID 37528559)
- [Aroclors co-treated with Hydrocarbons, Chlorinated co-treated with Hexachlorocyclohexane co-treated with Toxaphene co-treated with Chlordan] results in decreased expression of RCOR1 mRNA (PMID 37528559)
- [Aroclors co-treated with Hydrocarbons, Chlorinated co-treated with Hexachlorocyclohexane co-treated with Toxaphene co-treated with Chlordan] results in increased expression of RIOX1 mRNA (PMID 37528559)
- [Aroclors co-treated with Hydrocarbons, Chlorinated co-treated with Hexachlorocyclohexane co-treated with Toxaphene co-treated with Chlordan] results in increased expression of RMC1 mRNA (PMID 37528559)
- [Aroclors co-treated with Hydrocarbons, Chlorinated co-treated with Hexachlorocyclohexane co-treated with Toxaphene co-treated with Chlordan] results in increased expression of RPA1 mRNA (PMID 37528559)
- [Aroclors co-treated with Hydrocarbons, Chlorinated co-treated with Hexachlorocyclohexane co-treated with Toxaphene co-treated with Chlordan] results in increased expression of RPN1 mRNA (PMID 37528559)
- [Aroclors co-treated with Hydrocarbons, Chlorinated co-treated with Hexachlorocyclohexane co-treated with Toxaphene co-treated with Chlordan] results in increased expression of RPN2 mRNA (PMID 37528559)
- [Aroclors co-treated with Hydrocarbons, Chlorinated co-treated with Hexachlorocyclohexane co-treated with Toxaphene co-treated with Chlordan] results in increased expression of RRAGCB mRNA (PMID 37528559)
- [Aroclors co-treated with Hydrocarbons, Chlorinated co-treated with Hexachlorocyclohexane co-treated with Toxaphene co-treated with Chlordan] results in increased expression of RRP12 mRNA (PMID 37528559)
- [Aroclors co-treated with Hydrocarbons, Chlorinated co-treated with Hexachlorocyclohexane co-treated with Toxaphene co-treated with Chlordan] results in increased expression of RRP1B mRNA (PMID 37528559)
- [Aroclors co-treated with Hydrocarbons, Chlorinated co-treated with Hexachlorocyclohexane co-treated with Toxaphene co-treated with Chlordan] results in increased expression of RSL1D1 mRNA (PMID 37528559)
- [Aroclors co-treated with Hydrocarbons, Chlorinated co-treated with Hexachlorocyclohexane co-treated with Toxaphene co-treated with Chlordan] results in decreased expression of RSRC2 mRNA (PMID 37528559)
- [Aroclors co-treated with Hydrocarbons, Chlorinated co-treated with Hexachlorocyclohexane co-treated with Toxaphene co-treated with Chlordan] results in decreased expression of SAFB mRNA (PMID 37528559)
- [Aroclors co-treated with Hydrocarbons, Chlorinated co-treated with Hexachlorocyclohexane co-treated with Toxaphene co-treated with Chlordan] results in increased expression of SAMM50L mRNA (PMID 37528559)
- [Aroclors co-treated with Hydrocarbons, Chlorinated co-treated with Hexachlorocyclohexane co-treated with Toxaphene co-treated with Chlordan] results in increased expression of SARS1 mRNA (PMID 37528559)
- [Aroclors co-treated with Hydrocarbons, Chlorinated co-treated with Hexachlorocyclohexane co-treated with Toxaphene co-treated with Chlordan] results in increased expression of SART3 mRNA (PMID 37528559)
- [Aroclors co-treated with Hydrocarbons, Chlorinated co-treated with Hexachlorocyclohexane co-treated with Toxaphene co-treated with Chlordan] results in increased expression of SCARB1 mRNA (PMID 37528559)
- [Aroclors co-treated with Hydrocarbons, Chlorinated co-treated with Hexachlorocyclohexane co-treated with Toxaphene co-treated with Chlordan] results in increased expression of SEL1L mRNA (PMID 37528559)
- [Aroclors co-treated with Hydrocarbons, Chlorinated co-treated with Hexachlorocyclohexane co-treated with Toxaphene co-treated with Chlordan] results in increased expression of SELENOI mRNA (PMID 37528559)
- [Aroclors co-treated with Hydrocarbons, Chlorinated co-treated with Hexachlorocyclohexane co-treated with Toxaphene co-treated with Chlordan] results in increased expression of SELENOO1 mRNA (PMID 37528559)
- [Aroclors co-treated with Hydrocarbons, Chlorinated co-treated with Hexachlorocyclohexane co-treated with Toxaphene co-treated with Chlordan] results in decreased expression of SF1 mRNA (PMID 37528559)
- [Aroclors co-treated with Hydrocarbons, Chlorinated co-treated with Hexachlorocyclohexane co-treated with Toxaphene co-treated with Chlordan] results in increased expression of SF3A2 mRNA (PMID 37528559)
- [Aroclors co-treated with Hydrocarbons, Chlorinated co-treated with Hexachlorocyclohexane co-treated with Toxaphene co-treated with Chlordan] results in decreased expression of SF3B1 mRNA (PMID 37528559)
- [Aroclors co-treated with Hydrocarbons, Chlorinated co-treated with Hexachlorocyclohexane co-treated with Toxaphene co-treated with Chlordan] results in increased expression of SF3B3 mRNA (PMID 37528559)
- [Aroclors co-treated with Hydrocarbons, Chlorinated co-treated with Hexachlorocyclohexane co-treated with Toxaphene co-treated with Chlordan] results in decreased expression of SFSWAP mRNA (PMID 37528559)
- [Aroclors co-treated with Hydrocarbons, Chlorinated co-treated with Hexachlorocyclohexane co-treated with Toxaphene co-treated with Chlordan] results in decreased expression of SGSM3 mRNA (PMID 37528559)
- [Aroclors co-treated with Hydrocarbons, Chlorinated co-treated with Hexachlorocyclohexane co-treated with Toxaphene co-treated with Chlordan] results in decreased expression of SH3PXD2B mRNA (PMID 37528559)
- [Aroclors co-treated with Hydrocarbons, Chlorinated co-treated with Hexachlorocyclohexane co-treated with Toxaphene co-treated with Chlordan] results in decreased expression of SLC12A3 mRNA (PMID 37528559)
- [Aroclors co-treated with Hydrocarbons, Chlorinated co-treated with Hexachlorocyclohexane co-treated with Toxaphene co-treated with Chlordan] results in decreased expression of SLC1A1 mRNA (PMID 37528559)
- [Aroclors co-treated with Hydrocarbons, Chlorinated co-treated with Hexachlorocyclohexane co-treated with Toxaphene co-treated with Chlordan] results in decreased expression of SLC2A11L mRNA (PMID 37528559)
- [Aroclors co-treated with Hydrocarbons, Chlorinated co-treated with Hexachlorocyclohexane co-treated with Toxaphene co-treated with Chlordan] results in decreased expression of SLC2A9L1 mRNA (PMID 37528559)
- [Aroclors co-treated with Hydrocarbons, Chlorinated co-treated with Hexachlorocyclohexane co-treated with Toxaphene co-treated with Chlordan] results in increased expression of SLC33A1 mRNA (PMID 37528559)
- [Aroclors co-treated with Hydrocarbons, Chlorinated co-treated with Hexachlorocyclohexane co-treated with Toxaphene co-treated with Chlordan] results in increased expression of SLC37A2 mRNA (PMID 37528559)
- [Aroclors co-treated with Hydrocarbons, Chlorinated co-treated with Hexachlorocyclohexane co-treated with Toxaphene co-treated with Chlordan] results in increased expression of SLC49A4 mRNA (PMID 37528559)
- [Aroclors co-treated with Hydrocarbons, Chlorinated co-treated with Hexachlorocyclohexane co-treated with Toxaphene co-treated with Chlordan] results in decreased expression of SLC6A14 mRNA (PMID 37528559)
- [Aroclors co-treated with Hydrocarbons, Chlorinated co-treated with Hexachlorocyclohexane co-treated with Toxaphene co-treated with Chlordan] results in decreased expression of SLCO2A1 mRNA (PMID 37528559)
- [Aroclors co-treated with Hydrocarbons, Chlorinated co-treated with Hexachlorocyclohexane co-treated with Toxaphene co-treated with Chlordan] results in increased expression of SMC3 mRNA (PMID 37528559)
- [Aroclors co-treated with Hydrocarbons, Chlorinated co-treated with Hexachlorocyclohexane co-treated with Toxaphene co-treated with Chlordan] results in increased expression of SNRNP200 mRNA (PMID 37528559)
- [Aroclors co-treated with Hydrocarbons, Chlorinated co-treated with Hexachlorocyclohexane co-treated with Toxaphene co-treated with Chlordan] results in increased expression of SNW1 mRNA (PMID 37528559)
- [Aroclors co-treated with Hydrocarbons, Chlorinated co-treated with Hexachlorocyclohexane co-treated with Toxaphene co-treated with Chlordan] results in decreased expression of SNX14 mRNA (PMID 37528559)
- [Aroclors co-treated with Hydrocarbons, Chlorinated co-treated with Hexachlorocyclohexane co-treated with Toxaphene co-treated with Chlordan] results in increased expression of SNX27A mRNA (PMID 37528559)
- [Aroclors co-treated with Hydrocarbons, Chlorinated co-treated with Hexachlorocyclohexane co-treated with Toxaphene co-treated with Chlordan] results in increased expression of SQLEA mRNA (PMID 37528559)
- [Aroclors co-treated with Hydrocarbons, Chlorinated co-treated with Hexachlorocyclohexane co-treated with Toxaphene co-treated with Chlordan] results in increased expression of SRP68 mRNA (PMID 37528559)
- [Aroclors co-treated with Hydrocarbons, Chlorinated co-treated with Hexachlorocyclohexane co-treated with Toxaphene co-treated with Chlordan] results in decreased expression of SRRD mRNA (PMID 37528559)
- [Aroclors co-treated with Hydrocarbons, Chlorinated co-treated with Hexachlorocyclohexane co-treated with Toxaphene co-treated with Chlordan] results in decreased expression of SRRT mRNA (PMID 37528559)
- [Aroclors co-treated with Hydrocarbons, Chlorinated co-treated with Hexachlorocyclohexane co-treated with Toxaphene co-treated with Chlordan] results in decreased expression of SRSF11 mRNA (PMID 37528559)
- [Aroclors co-treated with Hydrocarbons, Chlorinated co-treated with Hexachlorocyclohexane co-treated with Toxaphene co-treated with Chlordan] results in increased expression of SSB mRNA (PMID 37528559)
- [Aroclors co-treated with Hydrocarbons, Chlorinated co-treated with Hexachlorocyclohexane co-treated with Toxaphene co-treated with Chlordan] results in increased expression of STARD3 mRNA (PMID 37528559)
- [Aroclors co-treated with Hydrocarbons, Chlorinated co-treated with Hexachlorocyclohexane co-treated with Toxaphene co-treated with Chlordan] results in increased expression of STIP1 mRNA (PMID 37528559)
- [Aroclors co-treated with Hydrocarbons, Chlorinated co-treated with Hexachlorocyclohexane co-treated with Toxaphene co-treated with Chlordan] results in decreased expression of STS mRNA (PMID 37528559)
- [Aroclors co-treated with Hydrocarbons, Chlorinated co-treated with Hexachlorocyclohexane co-treated with Toxaphene co-treated with Chlordan] results in decreased expression of SULT3ST1 mRNA (PMID 37528559)
- [Aroclors co-treated with Hydrocarbons, Chlorinated co-treated with Hexachlorocyclohexane co-treated with Toxaphene co-treated with Chlordan] results in increased expression of SUPV3L1 mRNA (PMID 37528559)
- [Aroclors co-treated with Hydrocarbons, Chlorinated co-treated with Hexachlorocyclohexane co-treated with Toxaphene co-treated with Chlordan] results in increased expression of SYMPK mRNA (PMID 37528559)
- [Aroclors co-treated with Hydrocarbons, Chlorinated co-treated with Hexachlorocyclohexane co-treated with Toxaphene co-treated with Chlordan] results in increased expression of SYNCRIP mRNA (PMID 37528559)
- [Aroclors co-treated with Hydrocarbons, Chlorinated co-treated with Hexachlorocyclohexane co-treated with Toxaphene co-treated with Chlordan] results in decreased expression of SYTL4 mRNA (PMID 37528559)
- [Aroclors co-treated with Hydrocarbons, Chlorinated co-treated with Hexachlorocyclohexane co-treated with Toxaphene co-treated with Chlordan] results in decreased expression of TADA2A mRNA (PMID 37528559)
- [Aroclors co-treated with Hydrocarbons, Chlorinated co-treated with Hexachlorocyclohexane co-treated with Toxaphene co-treated with Chlordan] results in decreased expression of TAF6L mRNA (PMID 37528559)
- [Aroclors co-treated with Hydrocarbons, Chlorinated co-treated with Hexachlorocyclohexane co-treated with Toxaphene co-treated with Chlordan] results in increased expression of TARS1 mRNA (PMID 37528559)
- [Aroclors co-treated with Hydrocarbons, Chlorinated co-treated with Hexachlorocyclohexane co-treated with Toxaphene co-treated with Chlordan] results in decreased expression of TBCK mRNA (PMID 37528559)
- [Aroclors co-treated with Hydrocarbons, Chlorinated co-treated with Hexachlorocyclohexane co-treated with Toxaphene co-treated with Chlordan] results in increased expression of TBL3 mRNA (PMID 37528559)
- [Aroclors co-treated with Hydrocarbons, Chlorinated co-treated with Hexachlorocyclohexane co-treated with Toxaphene co-treated with Chlordan] results in decreased expression of TDH mRNA (PMID 37528559)
- [Aroclors co-treated with Hydrocarbons, Chlorinated co-treated with Hexachlorocyclohexane co-treated with Toxaphene co-treated with Chlordan] results in increased expression of TFAM mRNA (PMID 37528559)
- [Aroclors co-treated with Hydrocarbons, Chlorinated co-treated with Hexachlorocyclohexane co-treated with Toxaphene co-treated with Chlordan] results in increased expression of TFEB mRNA (PMID 37528559)
- [Aroclors co-treated with Hydrocarbons, Chlorinated co-treated with Hexachlorocyclohexane co-treated with Toxaphene co-treated with Chlordan] results in decreased expression of TGM8 mRNA (PMID 37528559)
- [Aroclors co-treated with Hydrocarbons, Chlorinated co-treated with Hexachlorocyclohexane co-treated with Toxaphene co-treated with Chlordan] results in decreased expression of THA1 mRNA (PMID 37528559)
- [Aroclors co-treated with Hydrocarbons, Chlorinated co-treated with Hexachlorocyclohexane co-treated with Toxaphene co-treated with Chlordan] results in increased expression of THUMPD1 mRNA (PMID 37528559)
- [Aroclors co-treated with Hydrocarbons, Chlorinated co-treated with Hexachlorocyclohexane co-treated with Toxaphene co-treated with Chlordan] results in decreased expression of TK2 mRNA (PMID 37528559)
- [Aroclors co-treated with Hydrocarbons, Chlorinated co-treated with Hexachlorocyclohexane co-treated with Toxaphene co-treated with Chlordan] results in decreased expression of TM2D1 mRNA (PMID 37528559)
- [Aroclors co-treated with Hydrocarbons, Chlorinated co-treated with Hexachlorocyclohexane co-treated with Toxaphene co-treated with Chlordan] results in increased expression of TMED10 mRNA (PMID 37528559)
- [Aroclors co-treated with Hydrocarbons, Chlorinated co-treated with Hexachlorocyclohexane co-treated with Toxaphene co-treated with Chlordan] results in increased expression of TMEM19 mRNA (PMID 37528559)
- [Aroclors co-treated with Hydrocarbons, Chlorinated co-treated with Hexachlorocyclohexane co-treated with Toxaphene co-treated with Chlordan] results in decreased expression of TMEM269 mRNA (PMID 37528559)
- [Aroclors co-treated with Hydrocarbons, Chlorinated co-treated with Hexachlorocyclohexane co-treated with Toxaphene co-treated with Chlordan] results in increased expression of TMEM39A mRNA (PMID 37528559)
- [Aroclors co-treated with Hydrocarbons, Chlorinated co-treated with Hexachlorocyclohexane co-treated with Toxaphene co-treated with Chlordan] results in increased expression of TMEM62 mRNA (PMID 37528559)
- [Aroclors co-treated with Hydrocarbons, Chlorinated co-treated with Hexachlorocyclohexane co-treated with Toxaphene co-treated with Chlordan] results in increased expression of TMEM87B mRNA (PMID 37528559)
- [Aroclors co-treated with Hydrocarbons, Chlorinated co-treated with Hexachlorocyclohexane co-treated with Toxaphene co-treated with Chlordan] results in increased expression of TOMM22 mRNA (PMID 37528559)
- [Aroclors co-treated with Hydrocarbons, Chlorinated co-treated with Hexachlorocyclohexane co-treated with Toxaphene co-treated with Chlordan] results in increased expression of TRIP4 mRNA (PMID 37528559)
- [Aroclors co-treated with Hydrocarbons, Chlorinated co-treated with Hexachlorocyclohexane co-treated with Toxaphene co-treated with Chlordan] results in increased expression of TRMT2A mRNA (PMID 37528559)
- [Aroclors co-treated with Hydrocarbons, Chlorinated co-treated with Hexachlorocyclohexane co-treated with Toxaphene co-treated with Chlordan] results in increased expression of TSPAN36 mRNA (PMID 37528559)
- [Aroclors co-treated with Hydrocarbons, Chlorinated co-treated with Hexachlorocyclohexane co-treated with Toxaphene co-treated with Chlordan] results in decreased expression of TTC17 mRNA (PMID 37528559)
- [Aroclors co-treated with Hydrocarbons, Chlorinated co-treated with Hexachlorocyclohexane co-treated with Toxaphene co-treated with Chlordan] results in increased expression of TTC27 mRNA (PMID 37528559)
- [Aroclors co-treated with Hydrocarbons, Chlorinated co-treated with Hexachlorocyclohexane co-treated with Toxaphene co-treated with Chlordan] results in increased expression of TUBB5 mRNA (PMID 37528559)
- [Aroclors co-treated with Hydrocarbons, Chlorinated co-treated with Hexachlorocyclohexane co-treated with Toxaphene co-treated with Chlordan] results in decreased expression of TXNDC5 mRNA (PMID 37528559)
- [Aroclors co-treated with Hydrocarbons, Chlorinated co-treated with Hexachlorocyclohexane co-treated with Toxaphene co-treated with Chlordan] results in decreased expression of U2SURP mRNA (PMID 37528559)
- [Aroclors co-treated with Hydrocarbons, Chlorinated co-treated with Hexachlorocyclohexane co-treated with Toxaphene co-treated with Chlordan] results in decreased expression of UBAP2A mRNA (PMID 37528559)
- [Aroclors co-treated with Hydrocarbons, Chlorinated co-treated with Hexachlorocyclohexane co-treated with Toxaphene co-treated with Chlordan] results in increased expression of UBE2G1B mRNA (PMID 37528559)
- [Aroclors co-treated with Hydrocarbons, Chlorinated co-treated with Hexachlorocyclohexane co-treated with Toxaphene co-treated with Chlordan] results in increased expression of UGGT1 mRNA (PMID 37528559)
- [Aroclors co-treated with Hydrocarbons, Chlorinated co-treated with Hexachlorocyclohexane co-treated with Toxaphene co-treated with Chlordan] results in decreased expression of UGL mRNA (PMID 37528559)
- [Aroclors co-treated with Hydrocarbons, Chlorinated co-treated with Hexachlorocyclohexane co-treated with Toxaphene co-treated with Chlordan] results in increased expression of UNC93B1 mRNA (PMID 37528559)
- [Aroclors co-treated with Hydrocarbons, Chlorinated co-treated with Hexachlorocyclohexane co-treated with Toxaphene co-treated with Chlordan] results in increased expression of USP10 mRNA (PMID 37528559)
- [Aroclors co-treated with Hydrocarbons, Chlorinated co-treated with Hexachlorocyclohexane co-treated with Toxaphene co-treated with Chlordan] results in increased expression of USP14 mRNA (PMID 37528559)
- [Aroclors co-treated with Hydrocarbons, Chlorinated co-treated with Hexachlorocyclohexane co-treated with Toxaphene co-treated with Chlordan] results in increased expression of UTP15 mRNA (PMID 37528559)
- [Aroclors co-treated with Hydrocarbons, Chlorinated co-treated with Hexachlorocyclohexane co-treated with Toxaphene co-treated with Chlordan] results in increased expression of UTP4 mRNA (PMID 37528559)
- [Aroclors co-treated with Hydrocarbons, Chlorinated co-treated with Hexachlorocyclohexane co-treated with Toxaphene co-treated with Chlordan] results in increased expression of UTP6 mRNA (PMID 37528559)
- [Aroclors co-treated with Hydrocarbons, Chlorinated co-treated with Hexachlorocyclohexane co-treated with Toxaphene co-treated with Chlordan] results in increased expression of VARS1 mRNA (PMID 37528559)
- [Aroclors co-treated with Hydrocarbons, Chlorinated co-treated with Hexachlorocyclohexane co-treated with Toxaphene co-treated with Chlordan] results in increased expression of VAT1 mRNA (PMID 37528559)
- [Aroclors co-treated with Hydrocarbons, Chlorinated co-treated with Hexachlorocyclohexane co-treated with Toxaphene co-treated with Chlordan] results in increased expression of VDAC1 mRNA (PMID 37528559)
- [Aroclors co-treated with Hydrocarbons, Chlorinated co-treated with Hexachlorocyclohexane co-treated with Toxaphene co-treated with Chlordan] results in increased expression of VMP1 mRNA (PMID 37528559)
- [Aroclors co-treated with Hydrocarbons, Chlorinated co-treated with Hexachlorocyclohexane co-treated with Toxaphene co-treated with Chlordan] results in increased expression of VPS18 mRNA (PMID 37528559)
- [Aroclors co-treated with Hydrocarbons, Chlorinated co-treated with Hexachlorocyclohexane co-treated with Toxaphene co-treated with Chlordan] results in increased expression of VPS26A mRNA (PMID 37528559)
- [Aroclors co-treated with Hydrocarbons, Chlorinated co-treated with Hexachlorocyclohexane co-treated with Toxaphene co-treated with Chlordan] results in increased expression of VPS35 mRNA (PMID 37528559)
- [Aroclors co-treated with Hydrocarbons, Chlorinated co-treated with Hexachlorocyclohexane co-treated with Toxaphene co-treated with Chlordan] results in increased expression of VPS50 mRNA (PMID 37528559)
- [Aroclors co-treated with Hydrocarbons, Chlorinated co-treated with Hexachlorocyclohexane co-treated with Toxaphene co-treated with Chlordan] results in increased expression of WARS1 mRNA (PMID 37528559)
- [Aroclors co-treated with Hydrocarbons, Chlorinated co-treated with Hexachlorocyclohexane co-treated with Toxaphene co-treated with Chlordan] results in decreased expression of WASHC2C mRNA (PMID 37528559)
- [Aroclors co-treated with Hydrocarbons, Chlorinated co-treated with Hexachlorocyclohexane co-treated with Toxaphene co-treated with Chlordan] results in decreased expression of WDR25 mRNA (PMID 37528559)
- [Aroclors co-treated with Hydrocarbons, Chlorinated co-treated with Hexachlorocyclohexane co-treated with Toxaphene co-treated with Chlordan] results in increased expression of WDR3 mRNA (PMID 37528559)
- [Aroclors co-treated with Hydrocarbons, Chlorinated co-treated with Hexachlorocyclohexane co-treated with Toxaphene co-treated with Chlordan] results in increased expression of WDR43 mRNA (PMID 37528559)
- [Aroclors co-treated with Hydrocarbons, Chlorinated co-treated with Hexachlorocyclohexane co-treated with Toxaphene co-treated with Chlordan] results in increased expression of WDR46 mRNA (PMID 37528559)
- [Aroclors co-treated with Hydrocarbons, Chlorinated co-treated with Hexachlorocyclohexane co-treated with Toxaphene co-treated with Chlordan] results in decreased expression of WDR59 mRNA (PMID 37528559)
- [Aroclors co-treated with Hydrocarbons, Chlorinated co-treated with Hexachlorocyclohexane co-treated with Toxaphene co-treated with Chlordan] results in increased expression of WDR77 mRNA (PMID 37528559)
- [Aroclors co-treated with Hydrocarbons, Chlorinated co-treated with Hexachlorocyclohexane co-treated with Toxaphene co-treated with Chlordan] results in increased expression of XAB2 mRNA (PMID 37528559)
- [Aroclors co-treated with Hydrocarbons, Chlorinated co-treated with Hexachlorocyclohexane co-treated with Toxaphene co-treated with Chlordan] results in increased expression of XPOT mRNA (PMID 37528559)
- [Aroclors co-treated with Hydrocarbons, Chlorinated co-treated with Hexachlorocyclohexane co-treated with Toxaphene co-treated with Chlordan] results in increased expression of ZCCHC4 mRNA (PMID 37528559)
- [Aroclors co-treated with Hydrocarbons, Chlorinated co-treated with Hexachlorocyclohexane co-treated with Toxaphene co-treated with Chlordan] results in increased expression of ZMPSTE24 mRNA (PMID 37528559)
- [Aroclors co-treated with Hydrocarbons, Chlorinated co-treated with Hexachlorocyclohexane co-treated with Toxaphene co-treated with Chlordan] results in decreased expression of ZMYND8 mRNA (PMID 37528559)
- [Aroclors co-treated with Hydrocarbons, Chlorinated co-treated with Hexachlorocyclohexane co-treated with Toxaphene co-treated with Chlordan] results in decreased expression of ZNF276 mRNA (PMID 37528559)
- [Aroclors co-treated with Hydrocarbons, Chlorinated co-treated with Hexachlorocyclohexane co-treated with Toxaphene co-treated with Chlordan] results in decreased expression of ZNF341 mRNA (PMID 37528559)
- [Aroclors co-treated with Hydrocarbons, Chlorinated co-treated with Hexachlorocyclohexane co-treated with Toxaphene co-treated with Chlordan] results in increased expression of ZW10 mRNA (PMID 37528559)
